EC 2.7.1.215: erythritol kinase (D-erythritol 1-phosphate-forming) (BRENDA)
MetaCyc pathways: erythritol degradation I

Protein:
- Brucella abortus, Brucella abortus British 19 [Sperry 1975]
- eryA (Q2YIQ1); Brucella abortus, Brucella abortus 2308 [Barbier 2014, Sangari 2000]
- eryA (Q92NH0); Sinorhizobium meliloti [Geddes 2012]

Substrates and products:
- ATP + adonitol -> ADP + adonitol 1-phosphate; Sinorhizobium meliloti [Geddes 2012]
- ATP + erythritol -> ADP + D-erythritol 1-phosphate; Brucella abortus, Brucella abortus British 19, Sinorhizobium meliloti [Sperry 1975, Geddes 2012]
- ATP + erythritol -> ADP + D-erythritol 4-phosphate (product: i.e. L-erythritol 4-phosphate); Brucella abortus, Brucella abortus 2308 [Barbier 2014]
- ATP + L-arabitol -> ADP + L-arabitol 1-phosphate; Sinorhizobium meliloti [Geddes 2012]

Specific activity:
- 11.7 µmol/min/mg (substrate adonitol, pH not specified in the publication, temperature not specified in the publication); Sinorhizobium meliloti [Geddes 2012]
- 12.3 µmol/min/mg (substrate L-arabitol, pH not specified in the publication, temperature not specified in the publication); Sinorhizobium meliloti [Geddes 2012]
- 17.4 µmol/min/mg (substrate erythritol, pH not specified in the publication, temperature not specified in the publication); Sinorhizobium meliloti [Geddes 2012]

Function:
- physiological function (catabolism of erythritol is catalyzed by the products of the eryABCD operon. The first gene (eryA) encodes a 519 aa putative erythritol kinase. The second gene (eryB) encodes an erythritol phosphate dehydrogenase. The third gene (eryC) product acts as D-erythrulose-1-phosphate dehydrogenase and the fourth gene (eryD) encodes a regulator of ery operon expression); Brucella abortus [Sangari 2000]
- physiological function (first reaction in the catbolism of erythritol is the phosphorylation of meso-erythritol with an ATP-dependent kinase which forms D-erythritol 1-phosphate); Brucella abortus [Sperry 1975]

Cloning:
- expression in Rhizobium leguminosarum bv. trifolii; Sinorhizobium meliloti [Geddes 2012]

Names used:
- eryA; Brucella abortus, Sinorhizobium meliloti [Sangari 2000, Geddes 2012]

References:
[Sperry 1975] Sperry, J.F.; Robertson, D.C. Erythritol catabolism by Brucella abortus (1975), J. Bacteriol., 121, 619-630.
[Barbier 2014] Barbier, T.; Collard, F.; Zuniga-Ripa, A.; Moriyon, I.; Godard, T.; Becker, J.; Wittmann, C.; Van Schaftingen, E.; Letesson, J.J. Erythritol feeds the pentose phosphate pathway via three new isomerases leading to D-erythrose-4-phosphate in Brucella (2014), Proc. Natl. Acad. Sci. USA, 111, 17815-17820.
[Sangari 2000] Sangari, F.J.; Agueero, J.; Garcia-Lobo, J.M. The genes for erythritol catabolism are organized as an inducible operon in Brucella abortus (2000), Microbiology, 146, 487-495.
[Geddes 2012] Geddes, B.A.; Oresnik, I.J. Genetic characterization of a complex locus necessary for the transport and catabolism of erythritol, adonitol and L-arabitol in Sinorhizobium meliloti (2012), Microbiology, 158, 2180-2191.